Published model iRS1563: Indole alkaloid biosynthesis
Organism: Zea mays
2 reactions and 4 genes.
The model file names no subsystems; reactions are grouped by the subsystem or pathway that their identifiers have in BiGG, VMH, KEGG or MetaCyc, so a group may be only a fragment of its pathway.

- Tryptamine + Secologanin => H2O + 3-alpha(S)-Strictosidine in the cytoplasm. 3-alpha(S)-Strictosidine tryptamine-lyase, encoded by GRMZM2G048006 and LOC100284896 [GRMZM2G062416].
- H2O + Polyneuridine aldehyde => CO2 + Methanol + 16-Epivellosimine in the cytoplasm. polyneuridine aldehyde hydrolase (decarboxylating), encoded by LOC100281592 [GRMZM2G140614] and GRMZM2G036650.